MNXR177442: RXN-9185.c

Reaction: heliocide B4 (MNXM18316) = hemigossypolone-6-methyl ether (MNXM6286) + (E)-beta-ocimene (MNXM733891)
Not balanced or not checked.
Compounds:
- heliocide B4 (MNXM18316; metacycM:CPD-9748), C26H31O5, charge -1, SMILES COC1=C([O-])C(C=O)=C2C(=O)C3CC=C(C)C(CC=C(C)C)C3(C)C(=O)C2=C1C(C)C
- hemigossypolone-6-methyl ether (MNXM6286; metacycM:CPD-9750), C16H17O5, charge -1, SMILES COC1=C([O-])C(C=O)=C2C(=O)CC(C)C(=O)C2=C1C(C)C
- (E)-beta-ocimene (MNXM733891; chebi:64280), C10H16, charge 0, SMILES C=C/C(C)=C/CC=C(C)C

The same reaction in each source database:
- ModelSEED rxn25429 (RXN-9185.c): beta-Ocimene + hemigossypolone-6-methyl ether = 2 H+ + HB4
